Pathway: agmatine biosynthesis
Organism: Arabidopsis thaliana (Mouse-ear cress)

Class: Amine and polyamine biosynthesis

Sub-pathway: agmatine from L-arginine
Step 1 of 1: Arginine decarboxylase 1, chloroplastic, gene ADC1 (At2g16500), UniProt Q9SI64, EC 4.1.1.19
  L-arginine + H(+) = agmatine + CO2 [RHEA:17641] PMID:11576438
  Cofactors: pyridoxal 5'-phosphate, Mg(2+)
  Location: Plastid, chloroplast. Cytoplasm, cytosol
  Function: Required for the biosynthesis of putrescine. Catalyzes the first step of polyamine (PA) biosynthesis to produce putrescine from arginine (PubMed:11576438, PubMed:15733873, PubMed:25409942). Is a minor contributor to basal arginine decarboxylase (ADC) activity and putrescine biosynthesis (PubMed:25409942). Accumulation of putrescine plays a positive role in freezing tolerance (PubMed:18701673). Production of polyamines is essential for normal seed development (PubMed:15733873). Controls PA homeostasis which is crucial for normal plant growth and development (PubMed:27014322).
  Evidence for the pathway: curator inference
Step 1 of 1: Arginine decarboxylase 2, gene ADC2 (At4g34710), UniProt O23141, EC 4.1.1.19
  L-arginine + H(+) = agmatine + CO2 [RHEA:17641] PMID:14684170
  Cofactors: pyridoxal 5'-phosphate, Mg(2+)
  Location: Plastid, chloroplast. Cytoplasm, cytosol
  Evidence for the pathway: curator inference
